Scopoletin (cpd01209) in ModelSEED biochemistry

formula C10H8O4, charge 0, mass 192.0; SMILES COc1cc2ccc(=O)oc2cc1O; InChIKey RODXRVNMMDRFIK-UHFFFAOYSA-N

Synonyms: 6-Methoxy-7-hydroxycoumarin; 6-Methylesculetin; 6-O-Methylesculetin; 7-Hydroxy-6-methoxy-2H-1-benzopyran-2-one; 7-hydroxy-6-methoxy-2H-chromen-2-one; 7-hydroxy-6-methoxycoumarin

KEGG C01752; MetaCyc SCOPOLETIN; ChEBI 17488

Formed in:
- 6'-hydroxyferuloyl-CoA => CoA + Scopoletin (rxn22796)
- Esculetin <=> Scopoletin + Demethylated-methyl-acceptors (rxn28464)
- 2'-Hydroxyferulic acid <=> Scopoletin (rxn28471)
- CPD4FS-4 <=> CoA + 4 H+ + Scopoletin (rxn28849)
- S-Adenosyl-L-methionine + Esculetin <=> S-Adenosyl-homocysteine + H+ + Scopoletin (rxn32667)
- 2'-Hydroxyferulic acid <=> H2O + Scopoletin (rxn32858)
- (E)-6-hydroxyferuloyl-CoA => CoA + Scopoletin (rxn54362)
- O2 + 6-methoxycoumarin + reduced [NADPH--hemoprotein reductase] <=> H2O + H+ + Scopoletin + oxidized [NADPH--hemoprotein reductase] (rxn56552)
Consumed in:
- H+ + Scopoletin => Ferulate (rxn02556)
- UDP-glucose + Scopoletin => UDP + H+ + Scopolin (rxn02568, EC 2.4.1.128)
- Scopoletin + UDP-GLUCOSE => UDP + H+ + Scopolin (rxn27101, EC 2.4.1.128)
- Scopoletin <=> Scoparone + Demethylated-methyl-acceptors (rxn28473)
- Scopoletin => 2 H+ + Ayapin (rxn28474)
- D-Glucose + Scopoletin => H2O + Scopolin (rxn44618)
- Scopoletin => (Z)-6'-hydroxyferulate (rxn48479)
- O2 + 2-Oxoglutarate + Scopoletin => CO2 + Succinate + Fraxetin (rxn54359)
- S-Adenosyl-L-methionine + Scopoletin <=> S-Adenosyl-homocysteine + H+ + Scoparone (rxn56632)